N-methylnicotinium
Rattus norvegicus, Comparative Toxicogenomics Database, MeSH C047661

Effects on cell and tissue processes:
- [N-methylnicotinium results in decreased dopamine uptake] which results in decreased uptake of Dopamine, in Basal Ganglia, Cells, Cultured (PMID 1593921)
